# Putative fructoselysine transporter frlA (frlA, b3370, UniProt P45539)

Organism: Escherichia coli K-12 MG1655
Location: Cell inner membrane; Multi-pass membrane protein (Potential)
General function: Involved in amino acid transmembrane transporter activity
Specific function: May be involved in fructoselysine transport

## Metabolites
Fructoselysine; Hydrogen ion

## Gene Ontology
Component: cell part; membrane
Function: active transmembrane transporter activity; amine transmembrane transporter activity; amino acid transmembrane transporter activity; transmembrane transporter activity; transporter activity
Process: amine transport; amino acid transport; establishment of localization; transmembrane transport; transport

## References
PMID 9278503, PMID 16738553, PMID 12147680